# acetoin utilization transport system permease protein
KEGG ortholog K16919
Symbol: ytrC_D

[Pathways]
ABC transporters (map02010)

[Functional classification]
KEGG Orthology (KO) > Brite Hierarchies > Protein families: signaling and cellular processes > Transporters
Transporters > ABC transporters, prokaryotic type > ABC-2 type and other transporters > Acetoin utilization transporter

[Genes in model organisms]
Bacillus subtilis subsp. subtilis 168: ytrD, ytrC

[Cross-references]
TC: 3.A.1.153

[References]
Yoshida KI et al. An operon for a putative ATP-binding cassette transport system involved in acetoin utilization of Bacillus subtilis. J Bacteriol 182:5454-61 (2000) doi:10.1128/JB.182.19.5454-5461.2000
